A biotransformation pathway from the EAWAG-SOIL package
One metabolite was identified by co-chromatography as 4-chloro-[alpha],[alpha],[alpha]-trifluoro-o-toluidine (= FA1-1); the highest percentage of FA1-1 formed was 23.4% a.r. (in Oiso soil, incubated at 25°C after 14 days). Another metabolite FD 1-1 was identified at two occasions in Oiso soil, incubated at 15°C, after 28 days (5.2% and 5.7% a.r.). Furthermore, two metabolites were detected at percentages < 5%.

Pathway: Triflumizole (NF-114) (enviPath, EAWAG-SOIL).